Organism: Homo sapiens
Source: CollecTRI2
Regulator class: other regulator or complex
Content: signed links from curated resources and from text mining of abstracts (ExTRI2); counts in brackets are statements of an increase or a decrease

Activated targets (3):
- IL6 (interleukin 6): SIGNOR (2 up, 0 down); PMID 27426034
- TNF (tumor necrosis factor): SIGNOR (2 up, 0 down); PMID 27426034
- IL1B (interleukin 1 beta): SIGNOR (2 up, 0 down); PMID 27426034

Regulator: ANXA1 (annexin A1)
